# RBBP6
Organism: Homo sapiens
Identifier: Q7Z6E9
Protein name: E3 ubiquitin-protein ligase RBBP6

Regulation collected from pathway and interaction resources:
1. ATM (Serine-protein kinase ATM) acts on RBBP6 [SPIKE; PMID 17525332]
2. BIRC6+RPS27A complex activates RBBP6 [SIGNOR; PMID 34199813]
3. BIRC6+UBA52 complex activates RBBP6 [SIGNOR; PMID 34199813]
4. BIRC6+UBB complex activates RBBP6 [SIGNOR; PMID 34199813]
5. BIRC6+UBC complex activates RBBP6 [SIGNOR; PMID 34199813]
6. RPS27A+UBE2A complex activates RBBP6 [SIGNOR; PMID 34199813]
7. RPS27A+UBE2B complex activates RBBP6 [SIGNOR; PMID 34199813]
8. RPS27A+UBE2C complex activates RBBP6 [SIGNOR; PMID 34199813]
9. RPS27A+UBE2D1 complex activates RBBP6 [SIGNOR; PMID 34199813]
10. RPS27A+UBE2D2 complex activates RBBP6 [SIGNOR; PMID 34199813]
11. RPS27A+UBE2D3 complex activates RBBP6 [SIGNOR; PMID 34199813]
12. RPS27A+UBE2D4 complex activates RBBP6 [SIGNOR; PMID 34199813]
13. RPS27A+UBE2E1 complex activates RBBP6 [SIGNOR; PMID 34199813]
14. RPS27A+UBE2E2 complex activates RBBP6 [SIGNOR; PMID 34199813]
15. RPS27A+UBE2E3 complex activates RBBP6 [SIGNOR; PMID 34199813]
16. RPS27A+UBE2G1 complex activates RBBP6 [SIGNOR; PMID 34199813]
17. RPS27A+UBE2G2 complex activates RBBP6 [SIGNOR; PMID 34199813]
18. RPS27A+UBE2H complex activates RBBP6 [SIGNOR; PMID 34199813]
19. RPS27A+UBE2I complex activates RBBP6 [SIGNOR; PMID 34199813]
20. RPS27A+UBE2J1 complex activates RBBP6 [SIGNOR; PMID 34199813]
21. RPS27A+UBE2J2 complex activates RBBP6 [SIGNOR; PMID 34199813]
22. RPS27A+UBE2K complex activates RBBP6 [SIGNOR; PMID 34199813]
23. RPS27A+UBE2L3 complex activates RBBP6 [SIGNOR; PMID 34199813]
24. RPS27A+UBE2L5 complex activates RBBP6 [SIGNOR; PMID 34199813]
25. RPS27A+UBE2L6 complex activates RBBP6 [SIGNOR; PMID 34199813]
26. RPS27A+UBE2M complex activates RBBP6 [SIGNOR; PMID 34199813]
27. RPS27A+UBE2N complex activates RBBP6 [SIGNOR; PMID 34199813]
28. RPS27A+UBE2NL complex activates RBBP6 [SIGNOR; PMID 34199813]
29. RPS27A+UBE2Q1 complex activates RBBP6 [SIGNOR; PMID 34199813]
30. RPS27A+UBE2Q2 complex activates RBBP6 [SIGNOR; PMID 34199813]
31. RPS27A+UBE2R2 complex activates RBBP6 [SIGNOR; PMID 34199813]
32. RPS27A+UBE2S complex activates RBBP6 [SIGNOR; PMID 34199813]
33. RPS27A+UBE2T complex activates RBBP6 [SIGNOR; PMID 34199813]
34. RPS27A+UBE2U complex activates RBBP6 [SIGNOR; PMID 34199813]
35. RPS27A+UBE2V1 complex activates RBBP6 [SIGNOR; PMID 34199813]
36. RPS27A+UBE2V2 complex activates RBBP6 [SIGNOR; PMID 34199813]
37. RPS27A+UBE2W complex activates RBBP6 [SIGNOR; PMID 34199813]
38. RPS27A+UBE2Z complex activates RBBP6 [SIGNOR; PMID 34199813]
39. UBA52+UBE2A complex activates RBBP6 [SIGNOR; PMID 34199813]
40. UBA52+UBE2B complex activates RBBP6 [SIGNOR; PMID 34199813]
41. UBA52+UBE2C complex activates RBBP6 [SIGNOR; PMID 34199813]
42. UBA52+UBE2D1 complex activates RBBP6 [SIGNOR; PMID 34199813]
43. UBA52+UBE2D2 complex activates RBBP6 [SIGNOR; PMID 34199813]
44. UBA52+UBE2D3 complex activates RBBP6 [SIGNOR; PMID 34199813]
45. UBA52+UBE2D4 complex activates RBBP6 [SIGNOR; PMID 34199813]
46. UBA52+UBE2E1 complex activates RBBP6 [SIGNOR; PMID 34199813]
47. UBA52+UBE2E2 complex activates RBBP6 [SIGNOR; PMID 34199813]
48. UBA52+UBE2E3 complex activates RBBP6 [SIGNOR; PMID 34199813]
49. UBA52+UBE2G1 complex activates RBBP6 [SIGNOR; PMID 34199813]
50. UBA52+UBE2G2 complex activates RBBP6 [SIGNOR; PMID 34199813]
51. UBA52+UBE2H complex activates RBBP6 [SIGNOR; PMID 34199813]
52. UBA52+UBE2I complex activates RBBP6 [SIGNOR; PMID 34199813]
53. UBA52+UBE2J1 complex activates RBBP6 [SIGNOR; PMID 34199813]
54. UBA52+UBE2J2 complex activates RBBP6 [SIGNOR; PMID 34199813]
55. UBA52+UBE2K complex activates RBBP6 [SIGNOR; PMID 34199813]
56. UBA52+UBE2L3 complex activates RBBP6 [SIGNOR; PMID 34199813]
57. UBA52+UBE2L5 complex activates RBBP6 [SIGNOR; PMID 34199813]
58. UBA52+UBE2L6 complex activates RBBP6 [SIGNOR; PMID 34199813]
59. UBA52+UBE2M complex activates RBBP6 [SIGNOR; PMID 34199813]
60. UBA52+UBE2N complex activates RBBP6 [SIGNOR; PMID 34199813]
61. UBA52+UBE2NL complex activates RBBP6 [SIGNOR; PMID 34199813]
62. UBA52+UBE2Q1 complex activates RBBP6 [SIGNOR; PMID 34199813]
63. UBA52+UBE2Q2 complex activates RBBP6 [SIGNOR; PMID 34199813]
64. UBA52+UBE2R2 complex activates RBBP6 [SIGNOR; PMID 34199813]
65. UBA52+UBE2S complex activates RBBP6 [SIGNOR; PMID 34199813]
66. UBA52+UBE2T complex activates RBBP6 [SIGNOR; PMID 34199813]
67. UBA52+UBE2U complex activates RBBP6 [SIGNOR; PMID 34199813]
68. UBA52+UBE2V1 complex activates RBBP6 [SIGNOR; PMID 34199813]
69. UBA52+UBE2V2 complex activates RBBP6 [SIGNOR; PMID 34199813]
70. UBA52+UBE2W complex activates RBBP6 [SIGNOR; PMID 34199813]
71. UBA52+UBE2Z complex activates RBBP6 [SIGNOR; PMID 34199813]
72. UBB+UBE2A complex activates RBBP6 [SIGNOR; PMID 34199813]
73. UBB+UBE2B complex activates RBBP6 [SIGNOR; PMID 34199813]
74. UBB+UBE2C complex activates RBBP6 [SIGNOR; PMID 34199813]
75. UBB+UBE2D1 complex activates RBBP6 [SIGNOR; PMID 34199813]
76. UBB+UBE2D2 complex activates RBBP6 [SIGNOR; PMID 34199813]
77. UBB+UBE2D3 complex activates RBBP6 [SIGNOR; PMID 34199813]
78. UBB+UBE2D4 complex activates RBBP6 [SIGNOR; PMID 34199813]
79. UBB+UBE2E1 complex activates RBBP6 [SIGNOR; PMID 34199813]
80. UBB+UBE2E2 complex activates RBBP6 [SIGNOR; PMID 34199813]
81. UBB+UBE2E3 complex activates RBBP6 [SIGNOR; PMID 34199813]
82. UBB+UBE2G1 complex activates RBBP6 [SIGNOR; PMID 34199813]
83. UBB+UBE2G2 complex activates RBBP6 [SIGNOR; PMID 34199813]
84. UBB+UBE2H complex activates RBBP6 [SIGNOR; PMID 34199813]
85. UBB+UBE2I complex activates RBBP6 [SIGNOR; PMID 34199813]
86. UBB+UBE2J1 complex activates RBBP6 [SIGNOR; PMID 34199813]
87. UBB+UBE2J2 complex activates RBBP6 [SIGNOR; PMID 34199813]
88. UBB+UBE2K complex activates RBBP6 [SIGNOR; PMID 34199813]
89. UBB+UBE2L3 complex activates RBBP6 [SIGNOR; PMID 34199813]
90. UBB+UBE2L5 complex activates RBBP6 [SIGNOR; PMID 34199813]
91. UBB+UBE2L6 complex activates RBBP6 [SIGNOR; PMID 34199813]
92. UBB+UBE2M complex activates RBBP6 [SIGNOR; PMID 34199813]
93. UBB+UBE2N complex activates RBBP6 [SIGNOR; PMID 34199813]
94. UBB+UBE2NL complex activates RBBP6 [SIGNOR; PMID 34199813]
95. UBB+UBE2Q1 complex activates RBBP6 [SIGNOR; PMID 34199813]
96. UBB+UBE2Q2 complex activates RBBP6 [SIGNOR; PMID 34199813]
97. UBB+UBE2R2 complex activates RBBP6 [SIGNOR; PMID 34199813]
98. UBB+UBE2S complex activates RBBP6 [SIGNOR; PMID 34199813]
99. UBB+UBE2T complex activates RBBP6 [SIGNOR; PMID 34199813]
100. UBB+UBE2U complex activates RBBP6 [SIGNOR; PMID 34199813]
101. UBB+UBE2V1 complex activates RBBP6 [SIGNOR; PMID 34199813]
102. UBB+UBE2V2 complex activates RBBP6 [SIGNOR; PMID 34199813]
103. UBB+UBE2W complex activates RBBP6 [SIGNOR; PMID 34199813]
104. UBB+UBE2Z complex activates RBBP6 [SIGNOR; PMID 34199813]
105. UBC+UBE2A complex activates RBBP6 [SIGNOR; PMID 34199813]
106. UBC+UBE2B complex activates RBBP6 [SIGNOR; PMID 34199813]
107. UBC+UBE2C complex activates RBBP6 [SIGNOR; PMID 34199813]
108. UBC+UBE2D1 complex activates RBBP6 [SIGNOR; PMID 34199813]
109. UBC+UBE2D2 complex activates RBBP6 [SIGNOR; PMID 34199813]
110. UBC+UBE2D3 complex activates RBBP6 [SIGNOR; PMID 34199813]
111. UBC+UBE2D4 complex activates RBBP6 [SIGNOR; PMID 34199813]
112. UBC+UBE2E1 complex activates RBBP6 [SIGNOR; PMID 34199813]
113. UBC+UBE2E2 complex activates RBBP6 [SIGNOR; PMID 34199813]
114. UBC+UBE2E3 complex activates RBBP6 [SIGNOR; PMID 34199813]
115. UBC+UBE2G1 complex activates RBBP6 [SIGNOR; PMID 34199813]
116. UBC+UBE2G2 complex activates RBBP6 [SIGNOR; PMID 34199813]
117. UBC+UBE2H complex activates RBBP6 [SIGNOR; PMID 34199813]
118. UBC+UBE2I complex activates RBBP6 [SIGNOR; PMID 34199813]
119. UBC+UBE2J1 complex activates RBBP6 [SIGNOR; PMID 34199813]
120. UBC+UBE2J2 complex activates RBBP6 [SIGNOR; PMID 34199813]
121. UBC+UBE2K complex activates RBBP6 [SIGNOR; PMID 34199813]
122. UBC+UBE2L3 complex activates RBBP6 [SIGNOR; PMID 34199813]
123. UBC+UBE2L5 complex activates RBBP6 [SIGNOR; PMID 34199813]
124. UBC+UBE2L6 complex activates RBBP6 [SIGNOR; PMID 34199813]
125. UBC+UBE2M complex activates RBBP6 [SIGNOR; PMID 34199813]
126. UBC+UBE2N complex activates RBBP6 [SIGNOR; PMID 34199813]
127. UBC+UBE2NL complex activates RBBP6 [SIGNOR; PMID 34199813]
128. UBC+UBE2Q1 complex activates RBBP6 [SIGNOR; PMID 34199813]
129. UBC+UBE2Q2 complex activates RBBP6 [SIGNOR; PMID 34199813]
130. UBC+UBE2R2 complex activates RBBP6 [SIGNOR; PMID 34199813]
131. UBC+UBE2S complex activates RBBP6 [SIGNOR; PMID 34199813]
132. UBC+UBE2T complex activates RBBP6 [SIGNOR; PMID 34199813]
133. UBC+UBE2U complex activates RBBP6 [SIGNOR; PMID 34199813]
134. UBC+UBE2V1 complex activates RBBP6 [SIGNOR; PMID 34199813]
135. UBC+UBE2V2 complex activates RBBP6 [SIGNOR; PMID 34199813]
136. UBC+UBE2W complex activates RBBP6 [SIGNOR; PMID 34199813]
137. UBC+UBE2Z complex activates RBBP6 [SIGNOR; PMID 34199813]
138. Binding partners, no direction known: CAPZA2 [HINT, Lit-BM-17; PMID 26496610, 18624398]; GRB2 [Lit-BM-17, SPIKE; PMID 20936779, 21706016]; MDM2 [BioGRID, HINT; PMID 29369481, 17470788, 24124579]; SRSF7 [HINT, IntAct, Lit-BM-17; PMID 33961781, 18624398]; ZFYVE9 [HPRD, SPIKE; PMID 15231748]

Intercellular roles and location: intracellular